Importance of ICOS+ Th1 cells in ICI therapy
The Multifaceted Role of Th1, Th9, and Th17 Cells in Immune Checkpoint Inhibition Therapy. Jongdae Lee, et al. Front Immunol. 2021;12:625667. PMC7994325, F2

The importance of ICOS+ Th1 cells in ICI therapy. Genetic absence of CTLA-4 or blocking with anti–CTLA-4 antibody induces the differentiation of ICOS+ Th1-like cells. Additionally, concomitant PD-1 blockade may promote the proliferation of these ICOS+ T cells, which have the ability to migrate to tumors. In the tumor microenvironment, ICOS pathway activation by APCs or tumor cells induces positive co-stimulation, while CTLA-4 and/or PD-1 blockade prevents negative co-stimulatory signals. The result is a population of tumor-infiltrating CD4+ T cells with high expression of IFN-γ and TNF-α, which can recognize tumor antigens and boost the antitumor immune response. APC, Antigen presenting cell; CTLA-4, Cytotoxic T cell antigen 4; ICOS, Inducible co-stimulator; IFN, Interferon; PD-1, Programmed death 1; TNF, Tumor necrosis factor.

Text mining of the figure suggests these Homo sapiens genes: APC, ICOS, IFNG, CTLA4, CD4
Text mining of the figure suggests these Mus musculus genes: Apc, Icos, Ifng, Ctla4, Cd4
